Drug: Mesoridazine (USAN/INN)
KEGG drug D02671
Also called: Lidanar (TN)

Properties:
* Formula: C21H26N2OS2
* Exact mass: 386.1487
* Mol weight: 386.58

Efficacy:
* Antipsychotic

Targets:
* DRD2
* HTR2A

Pathways of the targets:
* Neuroactive ligand-receptor interaction (hsa04080)
* Serotonergic synapse (hsa04726)
* Dopaminergic synapse (hsa04728)

Interactions:
* Drug interaction

Class:
* Neuropsychiatric agent
* DG03200  Antipsychotic agent
* DG01905  Phenothiazine antipsychotics

Classification:
* Anatomical Therapeutic Chemical (ATC) classification > N NERVOUS SYSTEM > N05 PSYCHOLEPTICS > N05A ANTIPSYCHOTICS > N05AC Phenothiazines with piperidine structure > N05AC03 Mesoridazine
* Drug groups > Neuropsychiatric agent > DG03200  Antipsychotic agent > DG01905  Phenothiazine antipsychotics > DG00883  Mesoridazine
* Target-based classification of drugs > G Protein-coupled receptors > Rhodopsin family > Dopamine > DRD2
* Target-based classification of drugs > G Protein-coupled receptors > Rhodopsin family > Serotonin > HTR2A

Comment:
* Phenothiazine derivative
* Same as: C07143
* ATC code: N05AC03
* Chemical structure group: DG00883

Cross-references:
* CAS: 5588-33-0
* PubChem: 17396840
* ChEBI: 6780
* LigandBox: D02671
* NIKKAJI: J8.016K
